Organism: Rhizobium etli (strain ATCC 51251 / DSM 11541 / JCM 21823 / NBRC 15573 / CFN 42)

Member: Acyl carrier protein AcpXL, gene acpXL (RHE_CH02478), UniProt P0A2W4
  Location: Cytoplasm
  Function: Carrier of the growing fatty acid chain in fatty acid biosynthesis. Is involved in the transfer of long hydroxylated fatty acids to lipid A. Is acylated predominantly with 27-hydroxyoctacosanoic acid (By similarity).

Pathway: KDO(2)-lipid A biosynthesis (glycolipid biosynthesis) in Rhizobium etli (strain ATCC 51251 / DSM 11541 / JCM 21823 / NBRC 15573 / CFN 42).
